enviPath rule Nitroso > Hydroxylamine: [#6:5]-[#7;D2:2]=[O:1]>>[H][#8:1]-[#7:2]([H])-[#6:5]

[#6:5]-[#7;D2:2]=[O:1]
[H][#8:1]-[#7:2]([H])-[#6:5]